Category: Peroxisome matrix
Organism: Homo sapiens
Source: UniProt location, location

Members (12):
1. ACOT8, ATM, CAT, DAO, DDO, ECI2, HAO1, LONP2, MLYCD, PEX5, PEX7, PRDX5